MNXR129855: reaction in the MetaNetX namespace

Reaction: L-histidine + alanine = Ala-His + H2O
Mass and charge balanced.
Compounds:
- L-histidine (MNXM1107769; chebi:57595), C6H9N3O2, charge 0, SMILES [NH3+][C@@H](CC1=CNC=N1)C(=O)[O-]
- alanine (MNXM733981; chebi:16449), C3H7NO2, charge 0, SMILES CC(N)C(=O)O
- Ala-His (MNXM1368629; sabiorkM:25537), C9H14N4O3, charge 0, SMILES CC(N)C(O)=NC(CC1=CN=CN1)C(=O)O
- H2O (WATER; mnx:WATER), H2O, charge 0, SMILES [H]O[H]
EC numbers: 3.4.13

The same reaction in each source database:
- SABIO-RK 10589: H2O + Ala-His = Histidine + Alanine
